Automatic matches of the figure's words to Homo sapiens gene names (unchecked): PRKAB2, PRKAG1, MAPK1, MAPK3, STAT3, EGFR, PRKAB1, PIK3R3, PRKAG2, PRKAG3, PRKAA2, AKT3, PIK3CD, AKT1, PRKAA1, PIK3CG, RPS6KB1, PIK3R4, AKT2, PIK3CA, PIK3CB, PIK3R5, RPS6KB2, PIK3R6

Caption: CuB suppresses EGFR levels, activity and downstream PI3K/Akt/mTOR and STAT3 signaling, but enhances ERK activity via AMPK activation, which inactivates the canonical apoptosis pathway. Addition of SCH772984 reverses ERK phosphorylation induced by CuB, thereby resulting in apoptosis.
Paper: Cucurbitacin B and SCH772984 exhibit synergistic anti-pancreatic cancer activities by suppressing EGFR, PI3K/Akt/mTOR, STAT3 and ERK signaling. Jingkai Zhou, et al. Oncotarget. 2017 Nov 28;8(61):103167-103181. PMC5732720, Figure 8
Pathway figure: Cucurbitacin B and SCH772984 exhibit synergistic anti-pancreatic cancer activities by suppressing EGFR, PI3K/Akt/mTOR, STAT3 and ERK signaling
